# Acetyl-CoA + Pyruvate + H2O <=> (R)-2-Methylmalate + CoA
KEGG reaction R07399

## Equation
Acetyl-CoA + Pyruvate + H2O <=> (R)-2-Methylmalate + CoA

## Compounds
- H2O (C00001, H2O)
- CoA (C00010, C21H36N7O16P3S)
- Pyruvate (C00022, C3H4O3)
- Acetyl-CoA (C00024, C23H38N7O17P3S)
- (R)-2-Methylmalate (C02612, C5H8O5)

## Substrate-product pairs
- CoA / Acetyl-CoA (RC00004)
- Pyruvate / (R)-2-Methylmalate (RC01205)

## Pathways
- Valine, leucine and isoleucine biosynthesis (map00290)
- C5-Branched dibasic acid metabolism (map00660)
- Metabolic pathways (map01100)
- 2-Oxocarboxylic acid metabolism (map01210)
- Biosynthesis of amino acids (map01230)

## Modules
- Isoleucine biosynthesis, pyruvate => 2-oxobutanoate (M00535)

## Enzymes
- (R)-citramalate synthase (EC 2.3.3.21)

## Orthologs
- (R)-citramalate synthase (cimA, K09011)

## Cross-references
- RHEA: 19048
